Relations of Homo sapiens DDX3ILA1 in Comparative Toxicogenomics Database, through Pathway Commons

DDX3ILA1 is affected by gold molecular entity [PMID 34973136].